EC 3.1.1.4: phospholipase A2 (BRENDA) (part 7 of 22)
Reaction: phosphatidylcholine + H2O = 1-acylglycerophosphocholine + a carboxylate
Variants in Homo sapiens: K15A (suramin affinity is significantly reduced, inhibitory effect of suramin in relation to wild-type protein is reduced) [Aragao 2012]; The changes in suramin binding affinity of cationic residue mutants of is strongly correlated with alterations in the inhibition of membrane damaging activity of the protein [Aragao 2012]; R54A (suramin affinity is significantly reduced, inhibitory effect of suramin in relation to wild-type protein is reduced) [Aragao 2012]; R58A (inhibitory effect of suramin in relation to wild-type protein is reduced) [Aragao 2012]; R7A (inhibitory effect of suramin in relation to wild-type protein is reduced) [Aragao 2012]; D49K (mutant retains 30% killing of the Gram-negative bacteria at a concentration of 10 mg/ml compared to wild-type despite the absence of catalytic activity) [Fonseca-Maldonado 2012]; D49K (mutant shows 50% reduced hydrolytic activity against dioleoylphosphatidylcholine:dioleoylphosphatidylcholine liposome membranes and reduced killing of Gram-negative bacteria) [Fonseca-Maldonado 2012]; G30S (mutant shows 50% reduced hydrolytic activity against dioleoylphosphatidylcholine:dioleoylphosphatidylcholine liposome membranes and reduced killing of Gram-negative bacteria) [Fonseca-Maldonado 2012]; H48Q (mutant maintained Ca2+-independent membrane-damaging activity, shows reduced hydrolytic activity against dioleoylphosphatidylcholine:dioleoylphosphatidylcholine liposome membranes) [Fonseca-Maldonado 2012]; N273 (mutation in potential N-glycosylation site, reduction in catalytic activity, mutant is recovered in the soluble fraction) [Hiraoka 2013]; N289 (mutation in potential N-glycosylation site, reduction in catalytic activity, mutant is recovered in the soluble fraction) [Hiraoka 2013]; N398 (mutation in potential N-glycosylation site, reduction in catalytic activity, mutant is recovered in the soluble fraction) [Hiraoka 2013]; N99 (mutation in potential N-glycosylation site, marked reduction in catalytic activity, mutant is mostly retained in the membrane fraction) [Hiraoka 2013]; N99/N273/N289/N398 (mutation in all potential glycosylation sites, loss of catalyic activity) [Hiraoka 2013]; K554A/D555A/K556A (to crystallize apo-cPLA2d, three surface mutations (K554A, D555A, and K556A) are introduced to decrease surface entropy) [Wang 2016]
Subunits in Homo sapiens: monomer (cPLA2, no data concerning MW) [Dessen 1999]; tetramer (4 * 88000 Da, homologous subunits, iPLA2) [Larsson Forsell 1999]; monomer [Rehfeldt 1993, Franken 1992, Takayama 1991]; oligomer [Winstead 2000]; x * 85000-114000, cytosolic cPLA2s, x * 85000, group IVA PLA2 isozyme [Burke 2009a]; the GVIA PLA2 contains multiple ankyrin repeats which may be important in mediating protein-protein interactions [Burke 2009a]; x * 85000, iPLA2, SDS-PAGE [Ayilavarapu 2010]; x * 25000 [Nevalainen 2010]
Molecular weight in Homo sapiens: 88000 Da (SDS-PAGE) [Larsson Forsell 1999]; 44160 Da (SDS-PAGE and liquid chromatography) [Rice 1998]; 14000 Da (heparin-sepharose affinity chromatography, SDS-PAGE after digestion with thrombin, SDS-PAGE) [Han 1998, Lamura 1997, Han 1997, Minami 1993, Hoffmann 1992, Franken 1992]; 16000 Da (SDS-PAGE) [Chen 1998]; 26000 Da [Akiba 1998]; 40000 Da [Yang 1996]; 13700 Da (natural PLA2, SDS-PAGE) [Kawauchi 1994]; 14100 Da (recombinant enzyme, SDS-PAGE) [Kawauchi 1994]; 78000 Da (native PAGE) [Rehfeldt 1993]; 100000 Da (SDS-PAGE) [Rehfeldt 1993]; 90000 Da (SDS-PAGE) [Takayama 1991]; 13900 Da (amino acid composition analysis) [Donne-Op den Kelder 1983]; 75000 Da (SDS-PAGE) [Sahu 1977]; 85000-88000 Da (aggregated form) [Winstead 2000]; 40000 Da (gel filtration) [Shin 2002]; 61000 Da (SDS-PAGE) [Stewart 2002]; 85000 Da (x * 85000-114000, cytosolic cPLA2s, x * 85000, group IVA PLA2 isozyme) [Burke 2009a]; 105000 Da (endogenous enzyme) [Gubern 2008]; 135000 Da (transfected protein) [Gubern 2008]; 85000 Da (x * 85000, iPLA2, SDS-PAGE) [Ayilavarapu 2010]; 25000 Da (x * 25000) [Nevalainen 2010]
pH optimum in Homo sapiens: 8.5 [Chen 1998]; 1.8 [Lamura 1997]; 7 [Yang 1996]; 6-10 (optimum at pH 9) [Kawauchi 1994]; 7.5 (with small additional optimum at pH 6) [Hoffmann 1992]; 8 [Franken 1992]; 7.5-8.5 (substrate: egg yolk emulsion) [Sahu 1977]; 7.4 (assay at) [Pande 2006, Zhang 2006, Wu 2009, Fritsche 2008, Monti 2009, Tian 2008]; 7.5 (assay at) [Nemec 2006, Touaibia 2007]; 9 (assay at) [Moon 2007]; 8 (assay at) [Souza 2008]
Temperature optimum in Homo sapiens: 25 °C (assay at) [Pande 2006]; 37 °C (assay at) [Gora 2006, Moon 2007, Davis 2007, Zhang 2006, Wu 2009, Monti 2009, Tian 2008, Souza 2008]
pH stability in Homo sapiens: 2 (exposure to acidic conditions, i.e. pH 2 for 60 min at 4°C, causes irreversible loss of activity, stable in basic medium) [Takayama 1991]
Thermal stability in Homo sapiens: 70 °C (group V sPLA2 shows a half-life for inactivation of 10 min., group IIa sPLA2 retains 75% of activity after 1 h) [Han 1998]; 57 °C (significantly reduced activity at 57°C) [Lamura 1997]; 50 °C (highly susceptible to temperatures above 50°C under acidic and neutral conditions) [Hoffmann 1992]; 20 °C (after 7 days more than 95% of the activity remains, in presence or absence of Ca2+, pH ranging from 4.5 to 9.0) [Franken 1992]
Storage in Homo sapiens: -4°C, more than 2 weeks without precipitation [Han 1998]; -4°C, for months without losing enzymatic activity [Chen 1998]; -70°C, with bovine serum albumin, loss of enzyme activity only partially avoided [Rehfeldt 1993]; room temperature, in presence or absence of Ca2+, pH ranging from 4.5 to 9.0, after 7 days more than 95% of the activity remains [Franken 1992]; -80°C [Takayama 1991]; -20°C, lyophilized enzyme, no loss of activity over 3 months [Sahu 1977]; -20°C, in 5 mM Tris-HCl buffer, pH 7.5 [Fonseca 2009]
Crystal structure in Homo sapiens: 2.4 A x-ray crystal structure [Perisic 1998]; wild-type and H48Q mutant [Edwards 2002]; group IVA PLA2 isozyme, crystal structure determination and analysis [Burke 2009a]; in complex with 6-phenyl-4(R)-(7-phenyl-heptanoylamino)-hexanoic acid [Madsen 2011]; vapor diffusion at 4°C, X-ray structures of human cPLA2delta, capturing an apo state, and in complex with a substrate-like inhibitor [Wang 2016]
Cloning in Homo sapiens: full length human cPLA2, residues 1-749, expressed in E5-CHO-cells [Dessen 1999]; into pcDNA3.1 for later transfections [Larsson Forsell 1999]; into baculovirus, transfection of SF9 insect cells [Rice 1998]; into pET21a vector, transformation of Escherichia coli strain BL21(DE3) [Han 1998, Han 1997]; into pET28a(+) vector, transformation of Escherichia coli strain BL21 [Chen 1998]; into pAcYM1, transfer into baculovirus, transfection of Sf9 S.frugiperda cells [Kawauchi 1994]; into M13-vector mp8 for site directed mutagenesis, into pUEX 1 vector for tranformation of Escherichia coli [Franken 1992]; cPLA2gamma, expressed in Sf9 cells, lung fibroblasts and KEK293 cells [Stewart 2002]; expression of isozyme hIBPLA2 and wild-type and mutant isozymes hIIAPLA2 in Escherichia coli strain BL21(DE3) [Pande 2006]; expression of wild-type and mutant enzymes in Escherichia coli strain BL21(DE3) in inclusion bodies [Nemec 2006]; expression in HEK293 cells [Moon 2007]; expression of isozyme sPLA2IB2 in HEK293 cells [Moon 2007]; expression of isozymes in HEK293 cells [Moon 2007]; DNA and amino acid sequence determination and analysis, expression of wild-type and mutant isozymes sPLA2-X in Spodoptery frugiperda Sf9 cells using the baculovirus transfection system, expression of wild-type and D47K mutant isozymes sPLA2-X in HEK-293 cells [Kim 2007]; Lp-PLA2 gene, cloning from differentiated THP-1 cells, DNA and amino acid sequence determination and anaylsis, expression of C-terminally His6-tagged enzyme in Pichia pastoris strain GS115 and Escherichia coli [Zhang 2006]; expression of His-tagged wild-type and mutant enzymes [Wu 2009]; overexpression of type IIa human PLA2 in mice correlating with elevated atherosclerotic lesions, membranes with elevated cholesterol content can be generated by PLA2 activation, mechanism, overview [Simonsen 2008]; GVIA-2 iPLA2 is membrane-associated when overexpressed in COS-7 cells as well as rat vascular smooth muscle cells. The human group VIA PLA2 gene yields multiple splice variants, including GVIA-1, GVIA-2, GVIA-3 PLA2, GVIA ankyrin-1 and GVIA ankyrin-2 [Burke 2009a]; wild type and mutant cPLA2s overexpression in HEK293 EcR or HEK293-BLT1 cells, expression of fluorescence of FLAG-tagged cPLA2 in Spodoptera frugiperda Sf9 cells using the baculovirus transfection method [Tian 2008]; expression of full-length wild-type and mutant cPLA2alphas containing the affinity peptide YHHHHHH fused to the C-terminal Ala749, involving a recombinant adenovirus [Tucker 2009]
Cloning in Homo sapiens: expression in Escherichia coli [Methot 2008]; cPLA2-alpha and sPLA2s [Giannattasio 2009]; CHO-K1 cells or HEK cells stably expressing N-terminal enhanced green fluorescent protein-cPLA2alpha fusion protein [Gubern 2008]; for construction of the cPLA2-luc plasmid, cPLA2 promoter, a region spanning -2,375 to -75 bp, cloned into pGL3-basic vector [Lee 2010]; macrophages transfected with the construct EGFP-cPLA2alpha, ECFP-S505A or ECFP-S505E [Casas 2009]; GIVA PLA2 and GVIIA PLA2 [Burke 2009c]; DNA-coding sequence subcloned into the vector pET3a, and expressed as inclusion bodies in Escherichia coli strain BL21(DE3)[pLysS] [Fonseca 2009]; expressed in Sf9 insect cells [Ghomashchi 2010]; expression in COS-7 cell [Hiraoka 2013]; expressed in insect cells (Sf9) [Wang 2016]
Purification in Homo sapiens: gel filtration [Dessen 1999, Rice 1998]; gel filtration chromatography [Han 1998]; Ni-NTA affinity chromatography [Chen 1998]; semipurification, heparin-Sepharose affinity chromatography [Lamura 1997]; ion exchange chromatography [Han 1997, Franken 1992]; cation exchange column, reversed phase HPLC [Kawauchi 1994]; column chromatography, 4500fold [Minami 1993]; column chromatography, gel electrophoresis, 1206fold [Rehfeldt 1993]; gel filtration chromatography, more than 100fold [Hoffmann 1992]; column chromatography steps, 11700fold [Takayama 1991]; ion-exchange chromatography, gel-filtration [Sahu 1977]; recombinant human group IIA PLA2isozyme and isozyme hIBPLA2 from Escherichia coli strain BL21(DE3) [Pande 2006]; recombinant solubilized wild-type and mutant enzymes from Escherichia coli strain BL21(DE3) by heparin affinity chromatography and gel filtration to homogeneity [Nemec 2006]; recombinant C-terminally His6-tagged Lp-PLA2 from Pichia pastoris by nickel affinity chromatography [Zhang 2006]; recombinant His-tagged enzyme by nickel affinity chromatography and gel filtration [Wu 2009]; recombinant tagged cPLA2 from Spodoptera frugiperda okadaic acid-treated Sf9 cells [Tian 2008]; recombinant full-length wild-type and mutant cPLA2alphas containing the affinity peptide YHHHHHH [Tucker 2009]; cPLA2s and sPLA2s [Giannattasio 2009]; GVIA PLA2 [Burke 2009c]; by single-step cation-exchange chromatography [Fonseca 2009]; Ni-NTA resin column chromatography [Ghomashchi 2010]
Renaturation in Homo sapiens: recombinant wild-type and mutant enzymes from Escherichia coli inclusion bodies [Nemec 2006]
Application in Homo sapiens: drug development (development of Lp-PLA2 inhibitors as therapy for atherosclerosis) [Davis 2007]; pharmacology (development of Lp-PLA2 inhibitors as therapy for atherosclerosis) [Davis 2007]; drug development (Lp-PLA2 is proposed as a promising target for drug discovery) [Zhang 2006]; drug development (capacity of the cPLA2-alpha inhibitors to block or reduce simultaneously the production of the two major classes of lipid mediators, eicosanoids and platelet activating factor, potentially endows these molecules with a very potent anti-inflammatory activity. The cPLA2-alpha inhibitors AZ-1 and pyrrolidine-1 are effective at submicromolar concentrations when macrophages are stimulated by physiological agonists (Mycobacterium tuberculosis purified protein derivative and lipopolysaccharide) provides a rationale for the use of these inhibitors in the treatment of inflammatory lung diseases) [Giannattasio 2009]; medicine (potential of PLA2 as a biomarker in screening neuroinflammatory disorders in both clinical and research settings) [Chalbot 2009]; drug development (sPLA2s and Lp-PLA2 inhibitors darapladib and varespladib emerge as promising therapeutical options for treating patients with coronary artery disease. Lp-PLA2 inhibition may favorably affect rupture-prone lesions) [Garcia-Garcia 2009]; medicine (combination of sPLA2 activity and cardiovascular reactive protein values is more useful to detect incident risk of coronary artery disease than either biomarker alone. Prognostic value of plasma concentrations and activity of Lp-PLA2 in patients with coronary heart disease) [Garcia-Garcia 2009]; drug development (the mechanisms by which IL-1beta-induces cPLA2 expression may be an important link in the pathogenesis of airway inflammatory diseases. Understanding these mechanisms underlying IL-1beta-induced cPLA2 expression in human tracheal smooth muscle cells is important to develop new therapeutic strategies) [Lee 2010]; drug development (design of new analogues with enhanced binding energy in the GIIA sPLA2 active site by systematic modifications of the pharmacophore segments of the FPL67047XX inhibitor) [Mouchlis 2010]; drug development (with the classification of GVIIA PLA2 as a positive risk factor in coronary heart disease, it has become a very attractive drug target. Recent clinical trials with GVIIA PLA2 inhibitor have shown a decrease in the complex atherosclerotic lesions that lead to unstable lesions, as well as other cardiovascular disease markers) [Burke 2009c]
Application in Homo sapiens: drug development (partial inhibition of PLA2-V by most fruit antioxidants may prove advantageous in vivo in that basal levels of phospholipid-derived mediators may be maintained for normal brain function. The sPLA2-V inhibition by anthocyanidins provides further evidence to rationalize antioxidative and antiinflammatory activities) [Dreiseitel 2009]; drug development (influence on regulation of sPLA2(IIA) activity can be useful in the development of new therapeutic approaches to the treatment of cardiovascular diseases) [Korotaeva 2010]; analysis (simple and inexpensive protein expression, refolding and purification system may be useful for site-directed mutagenesis experiments of sPLA2-IID which will advance the understanding of the structurefunction relationship and biological effects of the protein) [Fonseca 2009]; pharmacology (the enzyme is an attractive target for the development of anti-inflammatory drugs) [Arnsmann 2017]; pharmacology (the enzyme is a potential drug target for developing a selective therapeutic agent for the treatment of psoriasis) [Wang 2016]
Names used in Homo sapiens: Group VIA Ankyrin-1 (syn: iPLA2-1, splice variant of iPLA2) [Winstead 2000]; Group VIA Ankyrin-2 (syn: iPLA2-2, splice variant of iPLA2) [Winstead 2000]; Group VIA PLA2 [Winstead 2000, Burke 2009c]; Group VIA-3 (syn: iPLA2-2, splice variant of iPLA2) [Winstead 2000]; hIBPLA2 [Pande 2006]; hIIAPLA2 [Pande 2006, Nemec 2006]; human group IB PLA2 [Pande 2006]; secretory phospholipase A2 [Pande 2006, De Luca 2009, Boukli 2008, Barbayianni 2009, Dharmappa 2010, Dreiseitel 2009, Madsen 2011]; human group IIA phospholipase A2 [Nemec 2006]; PLA2 [Nemec 2006, Gora 2006, Touaibia 2007, Kim 2007, Simonsen 2008, Burke 2009a, Judson 2009, Schmidt 2010, Mouchlis 2015]; hGX sPLA2 [Gora 2006]; the enzyme is a group X secreted phospholipase A2 [Gora 2006]; cPLA2alpha [Hess 2007, Fritsche 2008, Tucker 2009, Hess 2008, Bovens 2009, Gubern 2008, Casas 2009, Duvernay 2015, Batchu 2016, Arnsmann 2017, Movahedi Naini 2015]; cytosolic phospholipase A2alpha [Hess 2007, Fritsche 2008, Hess 2008, Bovens 2009, Casas 2009]; cPLA2 [Moon 2007, Kim 2008, Burke 2008, Tian 2008, Lee 2010, Ayilavarapu 2010]; phospholipase A2s [Moon 2007]; PLA2s [Moon 2007]; sPLA2-IIA [Moon 2007, Monti 2009]; sPLA2-V [Moon 2007]; sPLA2-X [Moon 2007, Kim 2007]; sPLA2IB2 [Moon 2007]; lipoprotein-associated phospholipase A2 [Davis 2007, Zhang 2006, Wang 2010]; Lp-PLA2 [Davis 2007, Zhang 2006, Burke 2009a, Wang 2010, Garcia-Garcia 2009]; cf. EC 3.1.1.34 [Davis 2007]; secreted phospholipase A2 [Touaibia 2007, Mouchlis 2010]; sPLA2 [Touaibia 2007, De Luca 2009, Oslund 2008, Giannattasio 2009, Chalbot 2009, Garcia-Garcia 2009, Dreiseitel 2009, Madsen 2011]; secreted human phospholipase A2 [Kim 2007]; cf. EC 3.1.1.47, Lp-PLA2 is a member of the phospholipase A2 superfamily and belongs to the VII phospholipase A2 subgroup [Zhang 2006]; cPLA2-alpha [Ho 2009, Giannattasio 2009]; cytosolic phospholipase A2-alpha [Ho 2009, Giannattasio 2009]; aiPLA2 [Wu 2009, Nevalainen 2010, Fisher 2018]; peroxiredoxin 6 [Wu 2009, Fisher 2018]; Prdx6 [Wu 2009, Fisher 2018]; GIVA cPLA2 [Antonopoulou 2008, Baskakis 2008, Barbayianni 2009]; GV sPLA2 [Antonopoulou 2008, Baskakis 2008, Barbayianni 2009]; GVIA iPLA2 [Antonopoulou 2008, Baskakis 2008, Barbayianni 2009]; secretory phospholipase [Antonopoulou 2008]; cytosolic phospholipase A2 [Kim 2008, Lee 2010]; ACS [Burke 2009a]; adiponutrin [Burke 2009a]; Ca2+-independent iPLA2 [Burke 2009a]; cytosolic cPLA2 [Burke 2009a]; GS2 [Burke 2009a]; lipoprotein-associated PLA2 [Burke 2009a]

References:
[Dessen 1999] Dessen, A.; Tang, J.; Schmidt, H.; Stahl, M.; Clark, J.D.; Seehra, J.; Somers, W.S. Crystal structure of human cytosolic Phospholipase A2 reveals a novel topology and catalytic mechanism (1999), Cell, 97, 349-360.
[Larsson Forsell 1999] Larsson Forsell, P.K.A.; Kennedy, B.P.; Claesson, H.E. The human calcium-independent phospholipase A2 gene (1999), Eur. J. Biochem., 262, 575-585.
[Rice 1998] Rice, S.Q.J.; Southan, C.; Boyd, H.F.; Terrett, J.A.; MacPhee, C.H.; Moores, K.; Gloger, I.S.; Tew, D.G. Expression, purification and characterization of a human serine-dependent phospholipase A2 with high specificity for oxidized phospholipids and platelet activating factor (1998), Biochem. J., 330, 1309-1315.
[Han 1998] Han, S.K.; Yoon, E.T.; Cho, W. Bacterial expression and characterization of human secretory class V phospholipase A2 (1998), Biochem. J., 331, 353-357.
[Chen 1998] Chen, D.; Dennis, E.A. Expression and characterization of human group V phospholipase A2 (1998), Biochim. Biophys. Acta, 1394, 57-64.
[Akiba 1998] Akiba, S.; Dodia, C.; Chen, X.; Fisher, A.B. Characterization of acidic Ca2+-independent phospholipase A2 of bovine lung (1998), Comp. Biochem. Physiol. B, 120, 393-404.
[Lamura 1997] Lamura, E.; Hillier, K.; Kinkaid, A.; Wilton, D. Compartmentalisation and characteristics of a Ca2+-dependent phospholipase A2 in human colon mucosa (1997), Biochem. Pharmacol., 53, 1323-1332.
[Han 1997] Han, S.K.; Lee, B.I.; Cho, W. Bacterial expression and characterisation of human pancreatic phospholipase A2 (1997), Biochim. Biophys. Acta, 1346, 185-192.
[Yang 1996] Yang, H.C.; Farooqui, A.A.; Horrocks, L.A. Characterization of plasmalogen-selective phospholipase A2 from bovine brain (1996), Adv. Exp. Med. Biol., 416, 309-313.
[Kawauchi 1994] Kawauchi, Y.; Takasaki, J.; Matsuura, Y.; Masuho, Y. Preparation and characterization of human rheumatoid arthritic synovial fluid phospholipase A2 produced by recombinant baculovirus-infected cells (1994), J. Biochem., 116, 82-87.
[Minami 1993] Minami, T.; Tojo, H.; Shinomura, Y.; Matsuzawa, Y.; Okamoto, M. Purification and characterization of a phospholipase A2 from human ileal mucosa (1993), Biochim. Biophys. Acta, 1170, 125-130.
[Rehfeldt 1993] Rehfeldt, W.; Resch, K.; Goppelt-Struebe, M. Cytosolic phospholipase A2 from human monocytic cells: characterization of substrate specificity and Ca2+-dependent membrane association (1993), Biochem. J., 293, 255-261.
[Hoffmann 1992] Hoffmann, G.E.; Schneider, E.; Brand, K.; Kozumplik, V.; Fateh-Moghadam, S. Characterization of a phospholipase A2 in human serum (1992), Eur. J. Clin. Chem. Clin. Biochem., 30, 111-117.
[Franken 1992] Franken, P.A.; van den Berg, L.; Huang, J.; Gunyuzlu, P.; Lugtigheid, R.B.; Verheij, H.M.; de Haas, G.H. Purification and characterization of a mutant human platelet phospholipase A2 expressed in Escherichia coli (1992), Eur. J. Biochem., 203, 89-98.
[Takayama 1991] Takayama, K.; Kudo, I.; Kim, D.K.; Nagata, K.; Nozawa, Y.; Inoue, K. Purification and characterization of human platelet phospholipase A2 which preferentially hydrolyzes an arachidonoyl residue (1991), FEBS Lett., 282, 326-330.
[Donne-Op den Kelder 1983] Donne-Op den Kelder, G.M.; de Haas, G.H.; Egmond, M.R. Localization of the second calcium ion binding site in porcine and equine phospholipase A2 (1983), Biochemistry, 22, 2470-2478.
[Sahu 1977] Sahu, S.; Lynn, W.S. Characterization of phospholipase A from pulmonary secretions of patients with alveolar proteinosis (1977), Biochim. Biophys. Acta, 489, 307-317.
[Perisic 1998] Perisic, O.; Fong, S.; Lynch, D.E.; Bycroft, M.; Williams, R.L. Crystal structure of a calcium-phospholipid binding domain from cytosolic phospholipase A2 (1998), J. Biol. Chem., 273, 1596-1604.
[Edwards 2002] Edwards, S.H.; Thompson, D.; Baker, S.F.; Wood, S.P.; Wilton, D.C. The crystal structure of the H48Q active site mutant of human group IIA secreted phospholipase A2 at 1.5 A resolution provides an insight into the catalytic mechanism (2002), Biochemistry, 41, 15468-15476.
[Winstead 2000] Winstead, M.V.; Balsinde, J.; Dennis, E.A. Calcium-independent phospholipase A2: structure and function (2000), Biochim. Biophys. Acta, 1488, 28-39.
[Shin 2002] Shin, H.S.; Chin, M.R.; Kim, J.S.; Chung, J.H.; Ryu, C.K.; Jung, S.Y.; Kim, D.K. Purification and characterization of a cytosolic, 42-kDa and Ca2+-dependent phospholipase A2 from bovine red blood cells: its involvement in Ca2+-dependent release of arachidonic acid from mammalian red blood cells (2002), J. Biol. Chem., 277, 21086-21094.
[Stewart 2002] Stewart, A.; Ghosh, M.; Spencer, D.M.; Leslie, C.C. Enzymatic properties of human cytosolic phospholipase A2g (2002), J. Biol. Chem., 277, 29526-29536.
[Pande 2006] Pande, A.H.; Qin, S.; Nemec, K.N.; He, X.; Tatulian, S.A. Isoform-specific membrane insertion of secretory phospholipase A2 and functional implications (2006), Biochemistry, 45, 12436-12447.
[Nemec 2006] Nemec, K.N.; Pande, A.H.; Qin, S.; Bieber Urbauer, R.J.; Tan, S.; Moe, D.; Tatulian, S.A. Structural and functional effects of tryptophans inserted into the membrane-binding and substrate-binding sites of human group IIA phospholipase A2 (2006), Biochemistry, 45, 12448-12460.
[Gora 2006] Gora, S.; Lambeau, G.; Bollinger, J.G.; Gelb, M.; Ninio, E.; Karabina, S. The proinflammatory mediator Platelet Activating Factor is an effective substrate for human group X secreted phospholipase A2 (2006), Biochim. Biophys. Acta, 1761, 1093-1099.
[Hess 2007] Hess, M.; Schulze Elfringhoff, A.; Lehr, M. 1-(5-Carboxy- and 5-carbamoylindol-1-yl)propan-2-ones as inhibitors of human cytosolic phospholipase A2alpha: bioisosteric replacement of the carboxylic acid and carboxamide moiety (2007), Bioorg. Med. Chem., 15, 2883-2891.
[Moon 2007] Moon, T.C.; Quan, Z.; Kim, J.; Kim, H.P.; Kudo, I.; Murakami, M.; Park, H.; Chang, H.W. Inhibitory effect of synthetic C-C biflavones on various phospholipase A2s activity (2007), Bioorg. Med. Chem., 15, 7138-7143.
[Davis 2007] Davis, B.; Koster, G.; Douet, L.J.; Scigelova, M.; Woffendin, G.; Ward, J.M.; Smith, A.; Humphres, J.; Burnand, K.G.; Macphee, C.H.; Postle, A.D. Electrospray ionization mass spectrometry identifies substrates and products of lipoprotein-associated phospholipase A2 in oxidized human low density lipoprotein (2007), J. Biol. Chem., 283, 6428-6437.
[Touaibia 2007] Touaibia, M.; Djimde, A.; Cao, F.; Boilard, E.; Bezzine, S.; Lambeau, G.; Redeuilh, C.; Lamouri, A.; Massicot, F.; Chau, F.; Dong, C.Z.; Heymans, F. Inhibition of secreted phospholipase A2. 4-glycerol derivatives of 4,5-dihydro-3-(4-tetradecyloxybenzyl)-1,2,4-4H-oxadiazol-5-one with broad activities (2007), J. Med. Chem., 50, 1618-1626.
[Kim 2007] Kim, J.O.; Chakrabarti, B.K.; Guha-Niyogi, A.; Louder, M.K.; Mascola, J.R.; Ganesh, L.; Nabel, G.J. Lysis of human immunodeficiency virus type 1 by a specific secreted human phospholipase A2 (2007), J. Virol., 81, 1444-1450.
[Zhang 2006] Zhang, F.; Wang, Y. Cloning, expression, and purification of lipoprotein-associated phospholipase A2 in Pichia pastoris (2006), Mol. Biotechnol., 33, 29-36.
[Ho 2009] Ho, T.C.; Chen, S.L.; Yang, Y.C.; Lo, T.H.; Hsieh, J.W.; Cheng, H.C.; Tsao, Y.P. Cytosolic phospholipase A2-alpha is an early apoptotic activator in PEDF-induced endothelial cell apoptosis (2009), Am. J. Physiol. Cell Physiol., 296, C273-C284.
[Wu 2009] Wu, Y.; Feinstein, S.I.; Manevich, Y.; Chowdhury, I.; Pak, J.H.; Kazi, A.; Dodia, C.; Speicher, D.W.; Fisher, A.B. Mitrogen-activated protein kinase-mediated phosphorylation of peroxiredoxin 6 regulates its phospholipase A2 activity (2009), Biochem. J., 419, 669-679.
[Antonopoulou 2008] Antonopoulou, G.; Barbayianni, E.; Magrioti, V.; Cotton, N.; Stephens, D.; Constantinou-Kokotou, V.; Dennis, E.A.; Kokotos, G. Structure-activity relationships of natural and non-natural amino acid-based amide and 2-oxoamide inhibitors of human phospholipase A2 enzymes (2008), Bioorg. Med. Chem., 16, 10257-10269.
[Fritsche 2008] Fritsche, A.; Elfringhoff, A.S.; Fabian, J.; Lehr, M. 1-(2-Carboxyindol-5-yloxy)propan-2-ones as inhibitors of human cytosolic phospholipase A2alpha: synthesis, biological activity, metabolic stability, and solubility (2008), Bioorg. Med. Chem., 16, 3489-3500.
[Simonsen 2008] Simonsen, A.C. Activation of phospholipase A2 by ternary model membranes (2008), Biophys. J., 94, 3966-3975.
[Kim 2008] Kim, C.; Kim, J.Y.; Kim, J.H. Cytosolic phospholipase A2, lipoxygenase metabolites, and reactive oxygen species (2008), BMB Rep., 41, 555-559.
[Burke 2009a] Burke, J.E.; Dennis, E.A. Phospholipase A2 biochemistry (2009), Cardiovasc. Drugs Ther., 23, 49-59.
[Monti 2009] Monti, M.C.; Casapullo, A.; Cavasotto, C.N.; Tosco, A.; Dal Piaz, F.; Ziemys, A.; Margarucci, L.; Riccio, R. The binding mode of petrosaspongiolide M to the human group IIA phospholipase A2: exploring the role of covalent and noncovalent interactions in the inhibition process (2009), Chemistry, 15, 1155-1163.
[De Luca 2009] De Luca, D.; Minucci, A.; Zecca, E.; Piastra, M.; Pietrini, D.; Carnielli, V.P.; Zuppi, C.; Tridente, A.; Conti, G.; Capoluongo, E.D. Bile acids cause secretory phospholipase A2 activity enhancement, revertible by exogenous surfactant administration (2009), Intensive Care Med., 35, 321-326.
[Burke 2008] Burke, J.E.; Hsu, Y.H.; Deems, R.A.; Li, S.; Woods, V.L.; Dennis, E.A. A phospholipid substrate molecule residing in the membrane surface mediates opening of the lid region in group IVA cytosolic phospholipase A2 (2008), J. Biol. Chem., 283, 31227-31236.
[Tian 2008] Tian, W.; Wijewickrama, G.T.; Kim, J.H.; Das, S.; Tun, M.P.; Gokhale, N.; Jung, J.W.; Kim, K.P.; Cho, W. Mechanism of regulation of group IVA phospholipase A2 activity by Ser727 phosphorylation (2008), J. Biol. Chem., 283, 3960-3971.
[Tucker 2009] Tucker, D.E.; Ghosh, M.; Ghomashchi, F.; Loper, R.; Suram, S.; St John, B.; Girotti, M.; Bollinger, J.G.; Gelb, M.H.; Leslie, C.C. Role of phosphorylation and basic residues in the catalytic domain of cytosolic phospholipase A2alpha in regulating interfacial kinetics and binding and cellular function (2009), J. Biol. Chem., 284, 9596-9611.
[Hess 2008] Hess, M.; Schulze Elfringhoff, A.; Lehr, M. Design and synthesis of 3-pyrrol-3-yl-3H-isobenzofuran-1-ones as inhibitors of human cytosolic phospholipase A2alpha (2008), J. Enzyme Inhib. Med. Chem., 23, 946-957.
[Oslund 2008] Oslund, R.C.; Cermak, N.; Gelb, M.H. Highly specific and broadly potent inhibitors of mammalian secreted phospholipases A2 (2008), J. Med. Chem., 51, 4708-4714.
[Baskakis 2008] Baskakis, C.; Magrioti, V.; Cotton, N.; Stephens, D.; Constantinou-Kokotou, V.; Dennis, E.A.; Kokotos, G. Synthesis of polyfluoro ketones for selective inhibition of human phospholipase A2 enzymes (2008), J. Med. Chem., 51, 8027-8037.
[Souza 2008] Souza, A.D.; Rodrigues-Filho, E.; Souza, A.Q.; Pereira, J.O.; Calgarotto, A.K.; Maso, V.; Marangoni, S.; Da Silva, S.L. Koninginins, phospholipase A2 inhibitors from endophytic fungus Trichoderma koningii (2008), Toxicon, 51, 240-250.
[Methot 2008] Methot, M.; Demers, E.; Bussieres, S.; Desbat, B.; Breton, R.; Salesse, C. Phospholipid monolayer hydrolysis by cytosolic phospholipase A2 gamma and lecithin retinol acyl transferase (2008), Colloids Surf. A Physicochem. Eng. Asp., 321, 147-150.
[Judson 2009] Judson, B.L.; Brown, W.J. Assembly of an intact Golgi complex requires phospholipase A2 (PLA2) activity, membrane tubules, and dynein-mediated microtubule transport (2009), Biochem. Biophys. Res. Commun., 389, 473-477.
[Giannattasio 2009] Giannattasio, G.; Lai, Y.; Granata, F.; Mounier, C.M.; Nallan, L.; Oslund, R.; Leslie, C.C.; Marone, G.; Lambeau, G.; Gelb, M.H.; Triggiani, M. Expression of phospholipases A2 in primary human lung macrophages: role of cytosolic phospholipase A2-alpha in arachidonic acid release and platelet activating factor synthesis (2009), Biochim. Biophys. Acta, 1791, 92-102.
[Bovens 2009] Bovens, S.; Kaptur, M.; Elfringhoff, A.S.; Lehr, M. 1-(5-Carboxyindol-1-yl)propan-2-ones as inhibitors of human cytosolic phospholipase A2alpha: synthesis and properties of bioisosteric benzimidazole, benzotriazole and indazole analogues (2009), Bioorg. Med. Chem. Lett., 19, 2107-2111.
[Boukli 2008] Boukli, L.; Touaibia, M.; Meddad-Belhabich, N.; Djimde, A.; Park, C.; Kim, J.; Yoon, J.; Lamouri, A.; Heymans, F. Design of new potent and selective secretory phospholipase A2 inhibitors. Part 5: Synthesis and biological activity of 1-alkyl-4-[4,5-dihydro-1,2,4-[4H]-oxadiazol-5-one-3-ylmethylbenz-4'-yl(oyl)] piperazines (2008), Bioorg. Med. Chem., 16, 1242-1253.
[Barbayianni 2009] Barbayianni, E.; Stephens, D.; Grkovich, A.; Magrioti, V.; Hsu, Y.H.; Dolatzas, P.; Kalogiannidis, D.; Dennis, E.A.; Kokotos, G. 2-Oxoamide inhibitors of phospholipase A2 activity and cellular arachidonate release based on dipeptides and pseudodipeptides (2009), Bioorg. Med. Chem., 17, 4833-4843.
[Wang 2010] Wang, W.Y.; Li, J.; Yang, D.; Xu, W.; Zha, R.P.; Wang, Y.P. OxLDL stimulates lipoprotein-associated phospholipase A2 expression in THP-1 monocytes via PI3K and p38 MAPK pathways (2010), Cardiovasc. Res., 85, 845-852.
[Chalbot 2009] Chalbot, S.; Zetterberg, H.; Blennow, K.; Fladby, T.; Grundke-Iqbal, I.; Iqbal, K. Cerebrospinal fluid secretory Ca2+-dependent phospholipase A2 activity is increased in Alzheimer disease (2009), Clin. Chem., 55, 2171-2179.
[Garcia-Garcia 2009] Garcia-Garcia, H.M.; Serruys, P.W. Phospholipase A2 inhibitors (2009), Curr. Opin. Lipidol., 20, 327-332.
[Dharmappa 2010] Dharmappa, K.K.; Mohamed, R.; Shivaprasad, H.V.; Vishwanath, B.S. Genistein, a potent inhibitor of secretory phospholipase A2: a new insight in down regulation of inflammation (2010), Inflammopharmacology, 18, 25-31.
[Gubern 2008] Gubern, A.; Casas, J.; Barcelo-Torns, M.; Barneda, D.; de la Rosa, X.; Masgrau, R.; Picatoste, F.; Balsinde, J.; Balboa, M.A.; Claro, E. Group IVA phospholipase A2 is necessary for the biogenesis of lipid droplets (2008), J. Biol. Chem., 283, 27369-27382.
[Lee 2010] Lee, C.W.; Lee, I.T.; Lin, C.C.; Lee, H.C.; Lin, W.N.; Yang, C.M. Activation and induction of cytosolic phospholipase A2 by IL-1beta in human tracheal smooth muscle cells: role of MAPKs/p300 and NF-kappaB (2010), J. Cell. Biochem., 109, 1045-1056.
[Mouchlis 2010] Mouchlis, V.D.; Mavromoustakos, T.M.; Kokotos, G. Design of new secreted phospholipase A2 inhibitors based on docking calculations by modifying the pharmacophore segments of the FPL67047XX inhibitor (2010), J. Comput. Aided Mol. Des., 24, 107-115.
[Casas 2009] Casas, J.; Meana, C.; Esquinas, E.; Valdearcos, M.; Pindado, J.; Balsinde, J.; Balboa, M.A. Requirement of JNK-mediated phosphorylation for translocation of group IVA phospholipase A2 to phagosomes in human macrophages (2009), J. Immunol., 183, 2767-2774.
[Ayilavarapu 2010] Ayilavarapu, S.; Kantarci, A.; Fredman, G.; Turkoglu, O.; Omori, K.; Liu, H.; Iwata, T.; Yagi, M.; Hasturk, H.; Van Dyke, T.E. Diabetes-induced oxidative stress is mediated by Ca2+-independent phospholipase A2 in neutrophils (2010), J. Immunol., 184, 1507-1515.
[Burke 2009c] Burke, J.; Dennis, E. Phospholipase A2 structure/function, mechanism, and signaling (2009), J. Lipid Res., 50 Suppl, S237-S242.
[Dreiseitel 2009] Dreiseitel, A.; Korte, G.; Schreier, P.; Oehme, A.; Locher, S.; Hajak, G.; Sand, P.G. sPhospholipase A(2) is inhibited by anthocyanidins (2009), J. Neural Transm., 116, 1071-1077.
[Korotaeva 2010] Korotaeva, A.A.; Samoilova, E.V.; Piksina, G.F.; Prokazova, N.V. Oxidized phosphatidylcholine stimulates activity of secretory phospholipase A2 group IIA and abolishes sphingomyelin-induced inhibition of the enzyme (2010), Prostaglandins Other Lipid Mediat., 91, 38-41.
[Fonseca 2009] Fonseca, R.G.; Ferreira, T.L.; Ward, R.J. Refolding and purification of the human secreted group IID phospholipase A2 expressed as inclusion bodies in Escherichia coli (2009), Protein Expr. Purif., 67, 82-87.
[Nevalainen 2010] Nevalainen, T.J. 1-Cysteine peroxiredoxin: A dual-function enzyme with peroxidase and acidic Ca2+-independent phospholipase A2 activities (2010), Biochimie, 92, 638-644.
[Ghomashchi 2010] Ghomashchi, F.; Naika, G.S.; Bollinger, J.G.; Aloulou, A.; Lehr, M.; Leslie, C.C.; Gelb, M.H. Interfacial kinetic and binding properties of mammalian group IVB phospholipase A2 (cPLA2beta) and comparison with the other cPLA2 isoforms (2010), J. Biol. Chem., 285, 36100-36111.
[Madsen 2011] Madsen, J.J.; Linderoth, L.; Subramanian, A.K.; Andresen, T.L.; Peters, G.H. Secretory phospholipase A2 activity toward diverse substrates (2011), J. Phys. Chem. B, 115, 6853-6861.
[Schmidt 2010] Schmidt, J.A.; Kalkofen, D.N.; Donovan, K.W.; Brown, W.J. A role for phospholipase A2 activity in membrane tubule formation and TGN trafficking (2010), Traffic, 11, 1530-1536.
[Aragao 2012] Aragao, E.A.; Vieira, D.S.; Chioato, L.; Ferreira, T.L.; Lourenzoni, M.R.; Silva, S.R.; Ward, R.J. Characterization of suramin binding sites on the human group IIA secreted phospholipase A2 by site-directed mutagenesis and molecular dynamics simulation (2012), Arch. Biochem. Biophys., 519, 17-22.
[Fonseca-Maldonado 2012] Fonseca-Maldonado, R.; Ferreira, T.L.; Ward, R.J. The bactericidal effect of human secreted group IID phospholipase A2 results from both hydrolytic and non-hydrolytic activities (2012), Biochimie, 94, 1437-1440.
[Hiraoka 2013] Hiraoka, M.; Okamoto, K.; Ohguro, H.; Abe, A. Role of N-glycosylation of human lysosomal phospholipase A2 for the formation of catalytically active enzyme (2013), J. Lipid Res., 54, 3098-3105.
[Duvernay 2015] Duvernay, M.T.; Matafonov, A.; Lindsley, C.W.; Hamm, H.E. Platelet lipidomic profiling novel insight into cytosolic phospholipase A2alpha activity and its role in human platelet activation (2015), Biochemistry, 54, 5578-5588 .
[Batchu 2016] Batchu, K.C.; Haenninen, S.; Jha, S.K.; Jeltsch, M.; Somerharju, P. Factors regulating the substrate specificity of cytosolic phospholipase A2-alpha in vitro (2016), Biochim. Biophys. Acta, 1861, 1597-1604 .
[Arnsmann 2017] Arnsmann, M.; Hanekamp, W.; Elfringhoff, A.S.; Lehr, M. Structure-activity relationship studies on 1-(2-oxopropyl)indole-5-carboxylic acids acting as inhibitors of cytosolic phospholipase A2. Effect of substituents at the indole 3-position on activity, solubility, and metabolic stability (2017), Eur. J. Med. Chem., 125, 1107-1114 .
[Fisher 2018] Fisher, A.B. The phospholipase A2 activity of peroxiredoxin 6 (2018), J. Lipid Res., 59, 1132-1147 .
[Wang 2016] Wang, H.; Klein, M.G.; Snell, G.; Lane, W.; Zou, H.; Levin, I.; Li, K.; Sang, B.C. Structure of human GIVD cytosolic phospholipase A2 reveals insights into substrate recognition (2016), J. Mol. Biol., 428, 2769-2779 .
[Movahedi Naini 2015] Movahedi Naini, S.; Sheridan, A.M.; Force, T.; Shah, J.V.; Bonventre, J.V. Group IVA cytosolic phospholipase A2 regulates the G2-to-M transition by modulating the activity of tumor suppressor SIRT2 (2015), Mol. Cell. Biol., 35, 3768-3784 .
[Mouchlis 2015] Mouchlis, V.D.; Bucher, D.; McCammon, J.A.; Dennis, E.A. Membranes serve as allosteric activators of phospholipase A2, enabling it to extract, bind, and hydrolyze phospholipid substrates (2015), Proc. Natl. Acad. Sci. USA, 112, E516-E525 .